JSRP1
Organism: Homo sapiens
Identifier: Q96MG2
Protein name: Junctional sarcoplasmic reticulum protein 1

Regulation collected from pathway and interaction resources:
- Binding partners, no direction known: STX8 [HuRI, IntAct; PMID 32296183]

Intercellular roles and location: intracellular